Pathway: AMP biosynthesis via salvage pathway
Organism: Geobacter metallireducens (strain ATCC 53774 / DSM 7210 / GS-15)

Class: Purine metabolism

Sub-pathway: AMP from adenine
Step 1 of 1: Adenine phosphoribosyltransferase, gene apt (Gmet_1422), UniProt Q39VR8, EC 2.4.2.7
  AMP + diphosphate = 5-phospho-alpha-D-ribose 1-diphosphate + adenine [RHEA:16609]
  Location: Cytoplasm
  Evidence for the pathway: by sequence model
